A biochemical reaction

Equation:
1-Nitronaphthalene-5,6-oxide + Glutathione <=> 1-Nitro-5-hydroxy-6-glutathionyl-5,6-dihydronaphthalene

Compounds:
- Glutathione (C00051, C10H17N3O6S)
- 1-Nitronaphthalene-5,6-oxide (C14800, C10H7NO3)
- 1-Nitro-5-hydroxy-6-glutathionyl-5,6-dihydronaphthalene (C14805, C20H24N4O9S)

Substrate-product pairs:
- Glutathione / 1-Nitro-5-hydroxy-6-glutathionyl-5,6-dihydronaphthalene (RC01704)
- 1-Nitronaphthalene-5,6-oxide / 1-Nitro-5-hydroxy-6-glutathionyl-5,6-dihydronaphthalene (RC01758)

Pathways:
- Metabolism of xenobiotics by cytochrome P450 (map00980)

This reaction is 1-nitro-5-hydroxy-6-glutathionyl-5,6-dihydronaphthalene glutathione-lyase (epoxide-forming).
KEGG reaction R07025

Enzymes:
- glutathione transferase (EC 2.5.1.18)

Orthologs:
- glutathione S-transferase (GST, gst, K00799): human GSTO2, GSTA5, GSTT4, GSTA1, GSTA2, GSTA3, GSTA4, GSTM1, GSTM2, GSTM3, GSTM4, GSTM5, GSTP1, GSTT1, GSTT2, MGST1, MGST2, MGST3, GSTT2B, GSTO1; budding yeast GTT1, URE2; Arabidopsis GSTF7, GSTF6, GSTF5, GSTF4, GSTU18, ERD9, GSTU24, GSTU25, GSTU26, GSTU13, GSTU14, GSTF14, GSTU28, GSTU15, GSTU16, AT1G65820, GSTU12, GSTU11, GSTU10, GSTU23, GSTU22, GSTU21, GSTU20, GSTU19, GSTF3, GSTU7, GSTU6, GSTU5, GSTU4, GSTU3, GSTU2, GSTU1, GSTF9, GSTF10, GSTF8, GSTF11, GSTU8, GSTU27, GSTL2, ATGSTF13, GSTF2, GSTL1, GSTL3, GSTF12, GSTT1, GSTT3, GSTT2, GSTU9; E. coli gstB, gstA, yfcF
- prostaglandin-H2 D-isomerase / glutathione transferase (HPGDS, K04097): human HPGDS
- glutathione S-transferase kappa 1 (GSTK1, K13299): human GSTK1
- glutathione S-transferase P (GSTP, K23790): human GSTP1

Comment:
- glutathione S-transferase
